E3 ubiquitin ligase: HECW1 (HECT, C2 and WW domain containing E3 ubiquitin protein ligase 1)
Species: Homo sapiens
Database: UbiBrowser, known E3 ligase substrates
Description: E3 family: HECT

Substrates (3):
- DVL1 (dishevelled segment polarity protein 1): E3 ubiquitin-protein ligase that mediates ubiquitination and subsequent degradation of DVL1
- SMAD4 (SMAD family member 4): E3 ubiquitin ligase HECW1 promotes the metastasis of non-small cell lung cancer cells through mediating the ubiquitination of Smad4; PMID 33529121
- TTF1 (transcription termination factor 1): Furthermore, we demonstrate that an E3 ubiquitin ligase, named HECT, C2 and WW domain containing E3 ubiquitin protein ligase 1 (HECW1), targets TTF1 for its ubiquitination and degradation, while downregulation of HECW1 attenuates PMA-induced TTF1 ubiquitination and degradation; PMID 30849519
